BioModels MODEL1806150001: Tanos2008 - Blood coagulation and Snake Venom

Publication: PMID 18831981
Annotated as: GO:0007596

Mathematical model of the blood coagulation cascade including interaction of snake venom and antivenom.
Publication: A model for venom-induced consumptive coagulopathy in snake bite. | Tanos PP, Isbister GK, Lalloo DG, Kirkpatrick CM, Duffull SB | Toxicon : official journal of the International Society on Toxinology , 12/ 2008 , Volume 52 , Issue 7 , pages: 769-780 , PubMed ID: 18831981 | School of Pharmacy, University of Queensland, St. Lucia, QLD 4072, Brisbane, Australia. | Many snake venoms contain procoagulant toxins that activate the coagulation cascade and cause venom-induced consumptive coagulopathy (VICC). We developed a semi-mechanistic model of the clotting cascade in order to explore the effects of the procoagulant toxin from taipan venom on this system as well as the effects of antivenom. Simulations of the time course in the change of clotting factors were compared to data collected from taipan envenomed patients. The model accurately predicted the observed concentration of clotting factors over time following taipan envenomation. Investigations from the model indicated that the upper limit of the half-life of the procoagulant toxin was 1h. Simulations from the model also suggest that antivenom for Australasian elapids has negligible effect on reducing the recovery time of the coagulation profile unless administered almost immediately after envenomation. The model has generality to be expanded to describe the effects of other venoms and drugs on the clotting cascade.

Compartments: compartment (size 1)

Species
- II: initial 1394.4; fixed
- IIa: initial 0; fixed
- V: initial 26.7; fixed
- Va: initial 0; fixed
- VII: initial 10; fixed
- VIIa: initial 0; fixed
- VIII: initial 0.7; fixed
- VIIIa: initial 0; fixed
- IX: initial 89.6; fixed
- IXa: initial 0; fixed
- X: initial 174.3; fixed
- Xa: initial 0; fixed
- XI: initial 30.6; fixed
- XIa: initial 0; fixed
- XIIa: initial 0; fixed
- XIII: initial 70.3; fixed
- XIIIa: initial 0; fixed
- Pg: initial 2154.3; fixed
- P: initial 0; fixed
- PC: initial 60; fixed
- APC: initial 0; fixed
- Tmod: initial 50; fixed
- TAT: initial 0; fixed
- IXa:VIIIa: symbol IXa_VIIIa; initial 0; fixed
- Va:Xa: symbol Va_Xa; initial 0; fixed
- IIa:Tmod: symbol IIa_Tmod; initial 0; fixed
- Taipan: initial 0.2; fixed
- Fg: initial 8945.5; fixed
- F: initial 0; fixed
- XF: initial 0; fixed
- DP: initial 0; fixed
- C1: initial 0; fixed
- C2: initial 0; fixed
- Antivenom: initial 1; fixed

Rules and equations
- Fraction_Pg = Pg / Metabolite_17
- fraction_PC = PC / Metabolite_19
- time_log = log10(time)
- fraction_VII = VII / Metabolite_4
- fraction_VIII = VIII / Metabolite_6
- fraction_IX = IX / Metabolite_8
- fraction_X = X / Metabolite_10
- fraction_II = II / Metabolite_0
- fraction_XIII = XIII / Metabolite_15
- fraction_V = V / Metabolite_2
- fraction_Fg = Fg / Metabolite_28
- Antivenom = {1 if time < time_of_antivenom; otherwise 100}
- p_VIII = d_VIII * Metabolite_6
- p_IX = d_IX * Metabolite_8
- p_XI = d_XI * Metabolite_12
- p_VII = d_VII * Metabolite_4
- p_X = d_X * Metabolite_10
- p_V = d_V * Metabolite_2
- p_II = d_II * Metabolite_0
- p_Fg = d_Fg * Metabolite_28
- p_XIII = d_XIII * Metabolite_15
- p_Pg = d_Pg * Metabolite_17
- p_PC = d_PC * PC
- p_Tmod = d_Tmod * Metabolite_21
- Reaction_A = V_a * IIa * VIII / (k_a + IIa)
- Reaction_B = V_b * APC * VIIIa / (k_b + APC)
- Reaction_C = V_c * XIa * IX / (k_c + XIa)
- Reaction_D = V_d * XIIa * XI / (k_d + XIIa)
- Reaction_E = V_e * IIa * XI / (k_e + IIa)
- Reaction_F = V_f * IIa * VII / (k_f + IIa)
- Reaction_G = V_g * IXa * X / (k_g + IXa)
- Reaction_H = V_h * IXa_VIIIa * X / (k_h + IXa_VIIIa)
- Reaction_I = V_i * VIIa * X / (k_i + VIIa)
- Reaction_J = V_j * IIa * V / (k_j + IIa)
- Reaction_K = V_k * APC * Va / (k_k + APC)
- Reaction_L = V_l * Va_Xa * II / (k_l + Va_Xa)
- Reaction_M = V_m * Xa * II / (k_m + Xa)
- Reaction_N = V_n * IIa * Fg / (k_n + IIa)
- Reaction_O = V_o * P * Fg / (k_o + P)
- Reaction_P = V_p * XIIIa * F / (k_p + XIIIa)
- Reaction_Q = V_q * P * F / (k_q + P)
- Reaction_R = V_r * P * XF / (k_r + P)
- Reaction_S = V_s * APC * XF / (k_s + APC)
- Reaction_T = V_t * IIa * XIII / (k_t + IIa)
- Reaction_U = V_u * IIa * Pg / (k_u + IIa)
- Reaction_V = V_v * F * Pg / (k_v + F)
- Reaction_W = V_w * APC * Pg / (k_w + APC)
- Reaction_X = V_x * IIa_Tmod * PC / (k_x + IIa_Tmod)
- Reaction_Y = V_y * Va_Xa * APC / (k_y + APC)
- Reaction_taipan1 = V_l * Taipan * II / (k_l + Taipan)
- Reaction_taipan2 = V_taipan2 * C2 * VII / (k_taipan2 + C2)
- d(II)/dt = p_II - Reaction_L - Reaction_M - Reaction_taipan1 - d_II * II
- d(IIa)/dt = Reaction_L + Reaction_M + Reaction_taipan1 - IIa * Tmod / c_c - d_IIa * IIa
- d(V)/dt = p_V - Reaction_J - d_V * V
- d(Va)/dt = Reaction_J - Xa * Va / c_b - Reaction_K - d_Va * Va
- d(VII)/dt = p_VII - Reaction_F - Reaction_taipan2 - d_VII * VII
- d(VIIa)/dt = Reaction_F + Reaction_taipan2 - d_VIIa * VIIa
- d(VIII)/dt = p_VIII - Reaction_A - d_VIII * VIII
- d(VIIIa)/dt = Reaction_A - IXa * VIIIa / c_a - Reaction_B - d_VIIIa * VIIIa
- d(IX)/dt = p_IX - Reaction_C - d_IX * IX
- d(IXa)/dt = Reaction_C - IXa * VIIIa / c_a - d_IXa * IXa
- d(X)/dt = p_X - Reaction_G - Reaction_H - Reaction_I - d_X * X
- d(Xa)/dt = Reaction_G + Reaction_H + Reaction_I - Xa * Va / c_b - d_Xa * Xa
- d(XI)/dt = p_XI - Reaction_D - Reaction_E - d_XI * XI
- d(XIa)/dt = Reaction_D + Reaction_E - d_XIa * XIa
- d(XIIa)/dt = (-d_XIIa) * XIIa
- d(XIII)/dt = p_XIII - Reaction_T - d_XIII * XIII
- d(XIIIa)/dt = Reaction_T - d_XIIIa * XIIIa
- d(Pg)/dt = p_Pg - Reaction_U - Reaction_V - Reaction_W - d_Pg * Pg
- d(P)/dt = Reaction_U + Reaction_V + Reaction_W - d_P * P
- d(PC)/dt = p_PC - Reaction_X - d_PC * PC
- d(APC)/dt = Reaction_X - d_APC * APC
- d(Tmod)/dt = p_Tmod - IIa * Tmod / c_c - d_Tmod * Tmod
- d(TAT)/dt = d_IIa * IIa - d_TAT * TAT
- d(IXa_VIIIa)/dt = IXa * VIIIa / c_a - d_IXa_VIIIa * IXa_VIIIa
- d(Va_Xa)/dt = Xa * Va / c_b - Reaction_Y - d_Va_Xa * Va_Xa
- d(IIa_Tmod)/dt = IIa * Tmod / c_c - d_IIa_Tmod * IIa_Tmod
- d(Taipan)/dt = (-d_Tapian) * Taipan * Antivenom
- d(Fg)/dt = p_Fg - Reaction_N - Reaction_O - d_Fg * Fg
- d(F)/dt = Reaction_N - Reaction_P - Reaction_Q - d_F * F
- d(XF)/dt = Reaction_P - Reaction_R - Reaction_S - d_XF * XF
- d(DP)/dt = Reaction_O + d_Fg * Fg + Reaction_R + d_F * F + Reaction_R + Reaction_S + d_XF * XF - d_DP * DP
- d(C1)/dt = d_Tapian * Taipan * Antivenom - d_C * C1
- d(C2)/dt = d_C * C1 - d_C * C2

Parameters
V_a = 70; k_a = 10; V_b = 50; k_b = 1; V_c = 7; k_c = 10; V_d = 70; k_d = 1; V_e = 10; k_e = 10; V_f = 1; k_f = 10
V_g = 3; k_g = 890; V_h = 74; k_h = 10; V_i = 0.001; k_i = 10; V_j = 70; k_j = 10; V_k = 50; k_k = 1; V_l = 70; k_l = 10
V_m = 7e-05; k_m = 10; V_n = 7; k_n = 10; V_o = 7; k_o = 100; V_p = 7; k_p = 10; V_q = 7; k_q = 10; V_r = 7; k_r = 1
V_s = 1; k_s = 1; V_t = 7; k_t = 1; V_u = 7; k_u = 1; V_v = 70; k_v = 1; V_w = 2; k_w = 1; V_x = 7; k_x = 7
V_y = 2; k_y = 1; V_taipan2 = 70; k_taipan2 = 10; d_II = 0.01; d_IIa = 67.4; d_V = 0.043; d_Va = 20; d_VII = 0.12; d_VIIa = 20; d_VIII = 0.058; d_VIIIa = 20
d_IX = 0.029; d_IXa = 20; d_X = 0.018; d_Xa = 20; d_XI = 0.1; d_XIa = 20; d_XIIa = 20; d_XIII = 0.05; d_XIIIa = 0.69; d_Pg = 0.05; d_P = 20; d_PC = 0.05
d_APC = 20.4; d_Tmod = 0.05; d_TAT = 0.2; d_IXa_VIIIa (d_IXa:VIIIa) = 20; d_Va_Xa (d_Va:Xa) = 20; d_IIa_Tmod (d_IIa:Tmod) = 20; d_Brown = 3.5; d_Tapian = 3.5; d_Fg = 0.032; d_F = 0.05; d_XF = 0.05; d_DP = 3.5
d_C = 0.99; c_a = 1; c_b = 1; c_c = 1; time_of_antivenom = 9999; Metabolite_28 (Initial for Fg) = 8945.5; Metabolite_0 (Initial for II) = 1394.4; Metabolite_8 (Initial for IX) = 89.6; Metabolite_19 (Initial for PC) = 60; Metabolite_17 (Initial for Pg) = 2154.3; Metabolite_21 (Initial for Tmod) = 50; Metabolite_6 (Initial for VIII) = 0.7
Metabolite_4 (Initial for VII) = 10; Metabolite_2 (Initial for V) = 26.7; Metabolite_15 (Initial for XIII) = 70.3; Metabolite_12 (Initial for XI) = 30.6; Metabolite_10 (Initial for X) = 174.3

Initial assignments
- Metabolite_28 = Fg
- Metabolite_0 = II
- Metabolite_8 = IX
- Metabolite_19 = PC
- Metabolite_17 = Pg
- Metabolite_21 = Tmod
- Metabolite_6 = VIII
- Metabolite_4 = VII
- Metabolite_2 = V
- Metabolite_15 = XIII
- Metabolite_12 = XI
- Metabolite_10 = X